# Chlorophyll a
KEGG compound C05306

## Properties
Formula: C55H72MgN4O5
Exact mass: 892.5353
Mol weight: 893.49

## Reactions
Chlorophyll a + H2O <=> Chlorophyllide + Phytol (R05618, EC 3.1.1.14)
Chlorophyllide + Phytyl diphosphate <=> Chlorophyll a + Diphosphate (R06284, EC 2.5.1.62)
Divinylchlorophyll a <=> Chlorophyll a (R06288)
Chlorophyll a + 2 H+ <=> Pheophytin a + Magnesium cation (R08584, EC 4.99.1.10)
Chlorophyll a <=> Chlorophyll b (R08585)
7(1)-Hydroxychlorophyll a + 2 Reduced ferredoxin + 2 H+ <=> Chlorophyll a + 2 Oxidized ferredoxin + H2O (R09071, EC 1.17.7.2)

## Pathways
Porphyrin metabolism (map00860)
Biosynthesis of plant secondary metabolites (map01060)
Metabolic pathways (map01100)
Biosynthesis of secondary metabolites (map01110)

## Cross-references
CAS: 479-61-8
PubChem: 7688
KNApSAcK: C00001528
PDB-CCD: CLA[PDBj]
NIKKAJI: J246.979K
